Curated chemical-gene interactions, Comparative Toxicogenomics Database
Organism: Homo sapiens

The compound affects the expression of mRNA:
- CDKN1A, SOD1 (PMID 32562081)

The compound results in increased expression of mRNA:
- HIF1A, PARP1 (PMID 32562081)

The compound results in increased phosphorylation of protein:
- MAPK1, MAPK3 (PMID 32562081)

The compound affects the cleavage of protein:
- PARP1 (PMID 32562081)

Interactions in context:
- the compound affects the reaction [Doxorubicin results in increased expression of CDKN1A mRNA] (PMID 32562081)
- [the compound co-treated with Doxorubicin] affects the expression of CDKN1A mRNA (PMID 32562081)
- [the compound co-treated with Doxorubicin] results in increased expression of HIF1A mRNA (PMID 32562081)
- the compound promotes the reaction [Doxorubicin results in increased expression of HIF1A mRNA] (PMID 32562081)
- [Doxorubicin co-treated with the compound] results in increased phosphorylation of MAPK1 protein (PMID 32562081)
- [Doxorubicin co-treated with the compound] results in increased phosphorylation of MAPK3 protein (PMID 32562081)
- the compound affects the reaction [Doxorubicin results in increased cleavage of PARP1 protein] (PMID 32562081)
- the compound promotes the reaction [Doxorubicin results in increased expression of PARP1 mRNA] (PMID 32562081)
- Doxorubicin affects the reaction [the compound results in increased cleavage of PARP1 protein] (PMID 32562081)
- [Doxorubicin co-treated with the compound] results in increased expression of PARP1 mRNA (PMID 32562081)
- [the compound co-treated with Doxorubicin] results in increased expression of SOD1 mRNA (PMID 32562081)
- the compound promotes the reaction [Doxorubicin results in increased expression of SOD1 mRNA] (PMID 32562081)

Effects on cell and tissue processes:
- [the compound co-treated with Doxorubicin] results in decreased cellular metabolic process, in Endometrium, Cell Line, Tumor (PMID 32562081)
- the compound promotes the reaction [Doxorubicin results in decreased cellular metabolic process], in Endometrium, Cell Line, Tumor (PMID 32562081)
- the compound promotes the reaction [Doxorubicin results in increased cellular metabolic process], in Endometrium, Cell Line, Tumor (PMID 32562081)
- the compound results in decreased cellular metabolic process, in Endometrium, Cell Line, Tumor (PMID 32562081)
- the compound results in increased cellular metabolic process, in Endometrium, Cell Line, Tumor (PMID 32562081)
- Doxorubicin promotes the reaction [the compound results in increased cellular metabolic process], in Endometrium, Cell Line, Tumor (PMID 32562081)
- the compound promotes the reaction [Doxorubicin results in increased cellular response to DNA damage stimulus], in Endometrium, Cell Line, Tumor (PMID 32562081)
- the compound results in increased cellular response to DNA damage stimulus, in Endometrium, Cell Line, Tumor (PMID 32562081)
- Doxorubicin promotes the reaction [the compound results in increased cellular response to DNA damage stimulus], in Endometrium, Cell Line, Tumor (PMID 32562081)
- [the compound affects mitotic cell cycle] which affects G0 to G1 transition, in Endometrium, Cell Line, Tumor (PMID 32562081)
- the compound inhibits the reaction [[Doxorubicin affects mitotic cell cycle] which results in decreased G0 to G1 transition], in Endometrium, Cell Line, Tumor (PMID 32562081)
- [the compound affects mitotic cell cycle] which affects G2/M transition of mitotic cell cycle, in Endometrium, Cell Line, Tumor (PMID 32562081)
- the compound inhibits the reaction [[Doxorubicin affects mitotic cell cycle] which results in increased G2/M transition of mitotic cell cycle], in Endometrium, Cell Line, Tumor (PMID 32562081)
- [[Doxorubicin co-treated with the compound] affects mitotic cell cycle] which results in decreased G2/M transition of mitotic cell cycle, in Endometrium, Cell Line, Tumor (PMID 32562081)
- [the compound co-treated with Doxorubicin] results in increased mitochondrial depolarization, in Endometrium, Cell Line, Tumor, Mitochondria (PMID 32562081)
- the compound promotes the reaction [Doxorubicin results in decreased mitochondrial depolarization], in Endometrium, Cell Line, Tumor, Mitochondria (PMID 32562081)
- the compound affects mitotic cell cycle, in Endometrium, Cell Line, Tumor (PMID 32562081)
- [the compound affects mitotic cell cycle] which affects mitotic S phase, in Endometrium, Cell Line, Tumor (PMID 32562081)
- the compound affects the reaction [[Doxorubicin affects mitotic cell cycle] which results in increased mitotic S phase], in Endometrium, Cell Line, Tumor (PMID 32562081)
- [Doxorubicin co-treated with the compound] affects mitotic cell cycle, in Endometrium, Cell Line, Tumor (PMID 32562081)

Compound: dimethyl sulfone (MeSH C025910)
